MNXR182822: TrnRxn_cpd30712

Reaction: disodium L-tyrosinate (MNXM155501) [side 1] = disodium L-tyrosinate (MNXM155501) [side 2]
Mass and charge balanced. Transport between compartments.
Compounds:
- disodium L-tyrosinate (MNXM155501; chebi:53696), C9H9NNa2O3, charge 0, SMILES N[C@@H](CC1=CC=C([O-])C=C1)C(=O)[O-].[Na+].[Na+]

The same reaction in each source database:
- ModelSEED rxn39219 (TrnRxn_cpd30712): L-tyrosine disodium salt [inside] = L-tyrosine disodium salt [outside]
